Relations of Homo sapiens MAP4 in PhosphoSitePlus, through Pathway Commons

MAP4 has its phosphorylation controlled by CDK1 [PMID 9398320, 10791892, 17924679, 19415658, 19664995, 19691289 and 23 more]; CHEK1 [PMID 15302935, 16565220, 16674116, 16964243, 17287340, 17924679 and 59 more]; MAPK14 [PMID 9398320, 10791892, 19415658, 19664995, 19691289, 20068230 and 22 more]; TTK [PMID 19369195, 19690332, 20058876, 20068231, 20071362, 20164059 and 22 more].